Protein: HDAC8 (histone deacetylase 8)
Organism: Homo sapiens
Source: PhosphoSitePlus regulatory sites
Protein type: DEACETYLASE; Deacetylase; EC 3.5.1.98; Hydrolase
UniProt: Q9BY41

Modified sites with a known effect (1):
- S39 phosphorylation: AKIPKRAsMVHSLIE | domain Hist_deacetyl | function: acetylation; enzymatic activity, inhibited; protein conformation | note: Crystalographic data suggests how phosphorylation of S39 alters conformation and negatively regulate HDAC8 activity.; regulates deacetylation | PMID 14701748; 15242608; 31633931
